# Sialic acid synthase (NANS, UniProt Q9NR45)

Organism: Homo sapiens
EC: 2.5.1.56; 2.5.1.57

## Function
Produces N-acetylneuraminic acid (Neu5Ac) and 2-keto-3-deoxy-D-glycero-D-galacto-nononic acid (KDN). Can also use N-acetylmannosamine 6-phosphate and mannose 6-phosphate as substrates to generate phosphorylated forms of Neu5Ac and KDN, respectively.

## Reactions catalysed
N-Acetylmannosamine + Phosphoenolpyruvic acid + Water => N-Acetylneuraminic acid + Phosphate
N-Acetyl-D-mannosamine 6-phosphate + Phosphoenolpyruvic acid + Water <=> N-Acetylneuraminate 9-phosphate + Phosphate